RBL2: pathway-derived functional interactions
Reactome functional interaction network. Organism: Homo sapiens.

- RBL2 acts on [catalysis, same complex, shared input] RPS27A, UBA52, UBB, UBC.
- RBL2 inhibits (-) and is acted on by [activation, inhibition, same complex, same reaction] TFDP1.
- RBL2 inhibits (-) and is acted on by [activation, inhibition] E2F1, E2F2, E2F3, MAX, MYBL2, MYC, SP1.
- RBL2 is acted on by [activation, same complex, same reaction, shared input] E2F4, TFDP2.
- RBL2 is acted on by [catalysis] CCND1, CCND2, CCND3, CDK4, CDK6, CDKN1A, CDKN1B.
- RBL2 is functionally linked, without direction, to [same complex, same reaction, shared input] HDAC1, LIN37, LIN52, LIN54, LIN9, RBBP4.
- RBL2 is functionally linked, without direction, to [same complex, same reaction] E2F5.
- RBL2 is functionally linked, without direction, to [same complex, shared input] CDK2, CKS1B, CUL1, SKP1, SKP2, TP53.
- RBL2 is functionally linked, without direction, to [same reaction] RBL1.